Possible Homo sapiens genes, matched automatically to the figure's text: ATR, ATM, CXCR4, MAK, NORAD, BAD, PARL

Caption: MetaCore pathway analysis of the coexpression gene network of proteasome 20S subunit alpha 6 (PSMA6) in breast cancer patients. We used the MetaCore platform to analyze genes coexpressed with PSMA6 from the associated METABRIC and TCGA datasets, and downstream pathway analyses revealed that “Apoptosis and survival_Regulation of apoptosis by mitochondrial proteins” participates in breast cancer development.
Paper: Prognostic and Genomic Analysis of Proteasome 20S Subunit Alpha (PSMA) Family Members in Breast Cancer. Chung-Chieh Chiao, et al. Diagnostics (Basel). 2021 Dec;11(12):2220. PMC8699889, F10
Pathway figure: Prognostic and Genomic Analysis of Proteasome 20S Subunit Alpha (PSMA) Family Members in Breast Cancer
